MNXR117766: RXN-12853.c

Reaction: trans-resveratrol (MNXM727883) = astringin (MNXM730175)
Not balanced or not checked.
Compounds:
- trans-resveratrol (MNXM727883; chebi:45713), C14H12O3, charge 0, SMILES OC1=CC=C(/C=C/C2=CC(O)=CC(O)=C2)C=C1
- astringin (MNXM730175; metacycM:CPD-13764), C20H22O9, charge 0, SMILES OC[C@H]1O[C@@H](OC2=CC=C(O)C=C2/C=C/C2=CC=C(O)C(O)=C2)[C@H](O)[C@@H](O)[C@@H]1O

The same reaction in each source database:
- MetaCyc RXN-12853: trans-resveratrol => astringin
- ModelSEED rxn23202 (RXN-12853.c): Resveratrol = Astringin
